5beta-cholestane-3alpha,7alpha,12alpha,25-tetrol (Homo sapiens): relations recorded in Recon X
These relations were computed from reaction records, so a cited paper may support only one of the underlying steps.

5beta-cholestane-3alpha,7alpha,12alpha,25-tetrol is produced from 5beta-cholestane-3alpha,7alpha,12alpha-triol [PMID 9931427, 10706592, 11454857].
5beta-cholestane-3alpha,7alpha,12alpha,25-tetrol is used to produce 5beta-Cholestane-3alpha,7alpha,12alpha,23,25-pentol [PMID 9931427, 10706592, 11454857].